Urinary Bladder Diseases
Organism: Homo sapiens
Source: DisGeNet, disease

Members (5):
1. CHRM3, INS, RASSF1, TIMP3, VIP